Pathway figure: ASyn trafficking to the yeast PM
Paper: Phosphatidylinositol 3-phosphate metabolism impacts cellular α-synuclein localization in Saccharomyces cerevisiae. Timo Löser, et al. J Biol Chem. 2025 Oct;301(10). PMC12514572, F6

Caption: Proposed model for αSyn trafficking to the yeast PM. Heterologous expression of αSyn promotes the increased formation of small PI3P-enriched vesicular structures, likely corresponding to endosomal compartments. We hypothesize that αSyn binds to these PI3P-positive vesicles, which are generated at endosomes by the PI3K complex II. From here, αSyn potentially follows two nonmutually exclusive trafficking routes: a direct recycling pathway to the PM that involves PI(3,5)P2 signaling, though the specific mechanism remains to be elucidated; or retrograde transport to the Golgi apparatus. At the trans-Golgi network, αSyn could subsequently be transported to the PM through interaction with the exocyst complex. This fusion is most likely mediated by the Rab GTPase Sec4 (RAB3A ortholog), which is transcriptionally upregulated by αSyn expression. αSyn, alpha-synuclein; PM, plasma membrane; PI3K, PI3 kinase; PI3P, phosphatidylinositol 3-phosphate
